Schematic depiction of the preparation (a) and anti-tumor immunotherapy (b) of ZCPO@HA nanoparticles
Nanomedicine leverages cuproptosis-mediated cGAS-STING activation to enhance antitumor immunity. Chunfei Li, et al. J Nanobiotechnology. 2026;24(NA). PMC13020109, F17

Schematic depiction of the preparation (a) and anti-tumor immunotherapy (b) of ZCPO@HA nanoparticles. ZCPO@HA nanoparticles induce cuproptosis, leading to mitochondrial damage and release of mitochondrial DNA (mtDNA). The cytosolic mtDNA activates the cGAS-STING pathway, triggering type I interferon production and enhancing innate antitumor immunity

Possible Homo sapiens genes, matched automatically to the figure's text: CGAS, CD4, HMGB1, IRF3, LPO, GPX4, DLAT
